Juglanin inhibits lung cancer by regulation of apoptosis, ROS and autophagy induction
Juglanin inhibits lung cancer by regulation of apoptosis, ROS and autophagy induction. Liang Chen, et al. Oncotarget. 2017 Nov 7;8(55):93878-93898. PMC5706842, Figure 9

Juglanin improved ROS generation in human lung cancer cells. ROS stimulation down-regulated PI3K/AKT and ERK1/2 activation, while up-regulated JNK/P38 phosphorylation, leading to the cell survival reduction through suppressing p65 expression and promoting p53 levels. DR4 and DR5 were activated for p53 high expression, which bind to TRAIL and activate FADD/Caspase-8, resulting in Caspase-3 cleavage. On the other, p53 up-regulation accounts for Bad/Bax expression, augmenting Caspase-9 expression and activating Caspase-3, contributing to apoptosis eventually. Also, PI3K/AKT de-phosphorylation reduced NF-κB signaling pathway, causing anti-apoptotic molecules Bcl-2 and Bcl-xl expression suppression. Moreover, juglanin suppressed ERK1/2 activation and decreased cell survival, while JNK/P38 signaling pathways were activated, leading to apoptosis. Further, autophagy was also induced for juglanin treatment through Beclin1/PIK3C3 activation, triggering ATGs and LC3 activation. Finally, autophagy was elicited, causing lung cancer cell death. All of the signaling pathways were accounts for lung cancer cell death regulated by juglanin.
